MNXR165480: N-acetylglucosaminylphosphatidylinositol deacetylase

Reaction: a 6-(alpha-D-glucosaminyl)-1-(1,2-diacyl-sn-glycero-3-phospho)-1D-myo-inositol + acetate = a 6-(N-acetyl-alpha-D-glucosaminyl)-1-(1,2-diacyl-sn-glycero-3-phospho)-1D-myo-inositol + H2O
Mass and charge balanced.
Compounds:
- a 6-(alpha-D-glucosaminyl)-1-(1,2-diacyl-sn-glycero-3-phospho)-1D-myo-inositol (MNXM1103956; chebi:57997), C17H28NO17P*2, charge 0, SMILES [*]C(=O)OC[C@H](COP(=O)([O-])O[C@@H]1[C@H](O)[C@H](O)[C@@H](O)[C@H](O)[C@H]1O[C@H]1O[C@H](CO)[C@@H](O)[C@H](O)[C@H]1[NH3+])OC([*])=O
- acetate (MNXM26; chebi:30089), C2H3O2, charge -1, SMILES CC(=O)[O-]
- a 6-(N-acetyl-alpha-D-glucosaminyl)-1-(1,2-diacyl-sn-glycero-3-phospho)-1D-myo-inositol (MNXM741477; chebi:57265), C19H29NO18P*2, charge -1, SMILES [*]C(=O)OC[C@H](COP(=O)([O-])O[C@@H]1[C@H](O)[C@H](O)[C@@H](O)[C@H](O)[C@H]1O[C@H]1O[C@H](CO)[C@@H](O)[C@H](O)[C@H]1NC(C)=O)OC([*])=O
- H2O (WATER; mnx:WATER), H2O, charge 0, SMILES [H]O[H]
EC numbers: 3.5.1.89 (N-acetylglucosaminylphosphatidylinositol deacetylase)

The same reaction in each source database:
- Rhea 11660: a 6-(N-acetyl-alpha-D-glucosaminyl)-1-(1,2-diacyl-sn-glycero-3-phospho)-1D-myo-inositol + H2O = a 6-(alpha-D-glucosaminyl)-1-(1,2-diacyl-sn-glycero-3-phospho)-1D-myo-inositol + acetate
